Gpa2p in cytoplasm
GO-CAM causal activity model. Organism: Saccharomyces cerevisiae S288C.

Other statements:
- GPA2 (located in cytoplasm) [PMID 31690628]

Gene products: GPA2